Organism: Homo sapiens
Source: Lambert2018, binding domain

Members (2):
1. ZNF277, ZNF512

Category: C2H2 ZF; BED ZF